Text mining of the figure suggests these Homo sapiens genes: APOE, IARS1, IRS1, IRS2, IRS4, SLC2A3, PIK3CA, PIK3CB, PIK3CD, PIK3CG, PIK3R3, PIK3R4, PIK3R5, PIK3R6, PIK3R1, PIK3R2, AKT1, AKT2, AKT3, PRKAA1, PRKAA2, PRKAB1, PRKAB2, PRKAG1, PRKAG2, PRKAG3, SLC16A7, PPARGC1A, SLC2A4, UCP1, HSD11B1, ALB, APOA1, APOA2, CLU, ABCA1, ATP8A2, SLC2A1, SLC16A4, SLC16A3

Caption: 1. ApoE4 competes with insulin for the IR and traps the IR in the endosome, thereby hindering the endocytic recycling of IR [111]. 2. ApoE4 inhibits key molecules in the insulin signaling pathway, including the HK, GLUT, and PGC-1α, the master regulator of mitochondrial biogenesis, leading to impaired insulin signaling, glycolytic function, and mitochondrial respiration [28, 112, 138]. 3. Under specific conditions (such as low ATP and high FAs levels), AMPK may be activated in ApoE4-expressing neurons to adapt to and mitigate fatty acid toxicity [103]. 4. ApoE4-mediated cholesterol accumulation may interfere with ABCA1 localization or recycling at the plasma membrane, impairing its lipid efflux function and disrupting ApoE lipidation. ApoE levels may also be affected, and inadequate cholesterol transport leads to further intracellular lipid accumulation [139–141]. Excess fatty acids (FAs) can cause mitochondrial uncoupling and dysfunction, further inhibiting glucose metabolism and mitochondrial OXPHOS in neurons [103]. 5. Lipid degradation in astrocytes is also impaired due to mitochondrial dysfunction, leading to lipid accumulation and reduced ability to receive additional lipid transfer from neurons. Aerobic glycolysis is suppressed, resulting in excessive lactate production [103, 118, 119]. Although lactate shuttling can provide metabolic fuel to neurons, this compromised metabolic state cannot effectively support sustained and stable neuronal metabolism, and excessive lactate accumulation may further damage the surrounding environment [118, 119]. Red lines indicate blocked pathways. Ac-CoA acetyl-CoA, ABCA1 ATP-binding cassette transporter A1, FAs fatty acids, G6P glucose-6-Phosphate, GLUT glucose transporter, HDL high density lipoprotein, HK hexokinase, IR insulin receptor, IRS insulin receptor substrate, MCT monocarboxylate Transporter, PGC-1α peroxisome proliferator-activated receptor gamma coactivator 1 alpha, PPP Pentose Phosphate Pathway, TCA tricarboxylic Acid Cycle, UCP uncoupling Protein
Paper: The multifaceted roles of apolipoprotein E4 in Alzheimer’s disease pathology and potential therapeutic strategies. Yongfeng Chen, et al. Cell Death Discov. 2025;11(NA). PMC12238274, F4
Pathway figure: Possible mechanisms of ApoE4 in neuronal energy metabolism dysregulation
